Curated chemical-gene interactions, Comparative Toxicogenomics Database
Organism: Salmo salar

The compound results in decreased expression of mRNA:
- ATP1A1B (PMID 17559653)

The compound results in increased expression of mRNA:
- HIF1A (PMID 17559653)

Compound: isoeugenol (MeSH C036643)
